# mmu-miR-760-5p

Organism: Mus musculus
Source: miRTarBase
Content: experimentally tested microRNA to target interactions; genes are those of the organism named

Weak evidence from HITS-CLIP, PMID 19536157 (2):
- Stx16 (syntaxin 16)
- Wdr26 (WD repeat domain 26)

Weak evidence from HITS-CLIP, PMID 21258322 (17):
Clptm1 Grin2b Iqgap2 Kcnk6 Phactr2 Polr3b Prmt8 Pttg1 Rps6ka4 Shisa6 Slc7a11 Spaca7b Tbx5 Tmem132b Xpo1 Zfp1 Zfp839

Weak evidence from HITS-CLIP, PMID 23142080 (3):
- Dapk1 (death associated protein kinase 1)
- Drc5 (dynein regulatory complex subunit 5)
- Hoxb3 (homeobox B3)

Weak evidence from HITS-CLIP, PMID 25083871 (2):
Ccdc169 Pde3a
